4',5,6,7-tetrahydroxyisoflavone (cpd28833) in ModelSEED biochemistry

formula C15H10O6, charge 0, mass 286.24

Consumed in:
- S-Adenosyl-L-methionine + 4',5,6,7-tetrahydroxyisoflavone <=> S-Adenosyl-homocysteine + H+ + 7-methoxy, 4',5,6,7-tetrahydroxyisoflavone (rxn28815, EC 2.1.1.-)
- S-Adenosyl-L-methionine + 4',5,6,7-tetrahydroxyisoflavone <=> S-Adenosyl-homocysteine + H+ + 6-methoxy, 4',5,6,7-tetrahydroxyisoflavone (rxn28817, EC 2.1.1.-)